Organism: Methylibium petroleiphilum (strain ATCC BAA-1232 / LMG 22953 / PM1)

Member: Thymidylate synthase, gene thyA (Mpe_A2051), UniProt A2SHH0, EC 2.1.1.45
  dUMP + (6R)-5,10-methylene-5,6,7,8-tetrahydrofolate = 7,8-dihydrofolate + dTMP [RHEA:12104]
  Location: Cytoplasm
  Evidence for the pathway: by sequence model

Pathway: dTTP biosynthesis (pyrimidine metabolism) in Methylibium petroleiphilum (strain ATCC BAA-1232 / LMG 22953 / PM1).
